Pathway figure: Rare copy-number variants (CNVs) in spina bifida (SB) cases participate in SB-relevant pathways and affect various aspects of one-carbon metabolism
Paper: Genome-wide investigation identifies a rare copy-number variant burden associated with human spina bifida. Paul Wolujewicz, et al. Genet Med. 2021;23(7):1211-1218. PMC8257499, F5
Candidate Homo sapiens genes, from OCR of the figure and alias matching: ALDH7A1, AVIL, SARDH, AN, OMG, BHMT2

Caption: (a) Signaling pathways enriched in cases by gene disrupting, rare coding CNVs detected in the US and Qatar cohorts. Shown are Ingenuity Pathway Analysis (IPA) plots. Several of these pathways in both cohorts emerged as enriched in SB cases. PCP planar cell polarity, RAR retinoic acid receptor. (b) Metabolic processes of choline transport and one-carbon metabolism that are disrupted by rare coding CNVs found in SB cases are labeled 1–6. Purple = deletions; blue = duplications. Their corresponding CNVs are represented in the lower panel in (b) using the Integrative Genomics Viewer (IGV) (for CNV 1–5) and samplot (for CNV 6). Chol choline, Hcy homocysteine, Gly glycine.
